Thyrotropin-releasing hormone receptor (gene TRHR, UniProt P34981, HMDBP08073, locus 8q23); also called TRH-R, Thyroliberin receptor

Organism: Homo sapiens
Location: Cell membrane; Multi-pass membrane protein
General function: Involved in G-protein coupled receptor protein signaling pathway
Specific function: Receptor for thyrotropin-releasing hormone. This receptor is mediated by G proteins which activate a phosphatidylinositol-calcium second messenger system
Domains: 7tm_1 (PF00001)

Associated metabolites
Calcium

Gene Ontology
Component: cell part; integral to membrane; membrane part; intrinsic to membrane
Function: thyrotropin-releasing hormone receptor activity; g-protein coupled receptor activity; molecular transducer activity; signal transducer activity; receptor activity; transmembrane receptor activity
Process: g-protein coupled receptor protein signaling pathway; cell surface receptor linked signaling pathway; signaling pathway; signaling

References
PMID 15489334, PMID 8395824, PMID 8396925, PMID 8243797, PMID 7918619, PMID 8703031, PMID 9886052, PMID 8770906